One subsystem of RECON1, a genome-scale metabolic model of Homo sapiens: 16 reactions and 15 genes.

1. Alpha-mannosidase
   2 H2O + (alpha-D-mannosyl)2-beta-D-mannosyl-N-acetylglucosamine → 2 D-Mannose + Beta-1,4-mannose-N-acetylglucosamine  (cytosol)
   Genes: MAN2C1

2. Endo-beta-N-acetylglucosaminidase
   H2O + De-Fuc form of PA6 (w/o peptide linkage) → N-Acetyl-D-glucosamine + De-Fuc, reducing GlcNAc removed form of PA6 (w/o peptide linkage)  (cytosol)
   Genes: ENGASE

3. SIAASE
   2 H2O + De-Fuc, reducing GlcNAc removed form of PA6 (w/o peptide linkage) → 2 N-Acetylneuraminate + De-Fuc, reducing GlcNAc removed, de-Sia form of PA6 (w/o peptide linkage)  (cytosol)
   Genes: NEU4 or NEU2

4. Endo-beta-N-acetylglucosaminidase
   H2O + N2m2nmasn (w/o peptide linkage) → N-Acetyl-D-glucosamine + Reducing GlcNAc removed form of n2m2nmasn (w/o peptide)  (cytosol)
   Genes: ENGASE

5. Alpha-fucosidase, extracellular
   H2O + PA6 → L-Fucose + De-Fuc form of PA6  (extracellular space)
   Genes: FUCA2

6. Alpha-fucosidase, lysosomal
   H2O + PA6 → L-Fucose + De-Fuc form of PA6  (lysosome)
   Genes: FUCA1

7. Glycosylasparaginase, lysosomal
   H2O + De-Fuc form of PA6 → Asn X Ser FSLASH Thr l + De-Fuc form of PA6 (w/o peptide linkage)  (lysosome)
   Genes: AGA

8. Endo-beta-N-acetylglucosaminidase, lysosomal
   H2O + De-Fuc form of PA6 (w/o peptide linkage) → N-Acetyl-D-glucosamine + De-Fuc, reducing GlcNAc removed form of PA6 (w/o peptide linkage)  (lysosome)

9. Sialidase, lysosomal
   2 H2O + De-Fuc, reducing GlcNAc removed form of PA6 (w/o peptide linkage) → 2 N-Acetylneuraminate + De-Fuc, reducing GlcNAc removed, de-Sia form of PA6 (w/o peptide linkage)  (lysosome)
   Genes: GALNS and NEU1 and GLB1 and CTSA

10. Beta-galactosidase, lysosomal
   2 H2O + De-Fuc, reducing GlcNAc removed, de-Sia form of PA6 (w/o peptide linkage) → 2 D-Galactose + De-Fuc, reducing GlcNAc removed, de-Sia, de-Gal form of PA6 (w/o peptide linkage)  (lysosome)
   Genes: (GLB1 and CTSA and NEU1 and GALNS) or (CTSA and GLB1)

11. Beta-N-acetylhexosaminidase, lysosomal
   2 H2O + De-Fuc, reducing GlcNAc removed, de-Sia, de-Gal form of PA6 (w/o peptide linkage) → 2 N-Acetyl-D-glucosamine + (alpha-D-mannosyl)2-beta-D-mannosyl-N-acetylglucosamine  (lysosome)
   Genes: (HEXB and HEXA) or HEXA or HEXB

12. Alpha-mannosidase, lysosomal
   2 H2O + (alpha-D-mannosyl)2-beta-D-mannosyl-N-acetylglucosamine → 2 D-Mannose + Beta-1,4-mannose-N-acetylglucosamine  (lysosome)
   Genes: MAN2B1

13. Beta-mannosidase, lysosomal
   H2O + Beta-1,4-mannose-N-acetylglucosamine → N-Acetyl-D-glucosamine + D-Mannose  (lysosome)
   Genes: MANBA

14. Glycosylasparaginase, lysosomal
   H2O + N-Acetyl-beta-D-glucosaminyl-1,2-alpha-D-mannosyl-1,3-(N-acetyl-beta-D-glucosaminyl-1,2-alpha-D-mannosyl-1,6)-(N-acetyl-beta-D-glucosaminyl-1,4)-beta-D-mannosyl-1,4-N-acetyl-beta-D-glucosaminyl-R → Asn X Ser FSLASH Thr l + N2m2nmasn (w/o peptide linkage)  (lysosome)
   Genes: AGA

15. Endo-beta-N-acetylglucosaminidase, lysosomal
   H2O + N2m2nmasn (w/o peptide linkage) → N-Acetyl-D-glucosamine + Reducing GlcNAc removed form of n2m2nmasn (w/o peptide)  (lysosome)

16. Beta-N-acetylhexosaminidase, lysosomal
   3 H2O + Reducing GlcNAc removed form of n2m2nmasn (w/o peptide) → 3 N-Acetyl-D-glucosamine + (alpha-D-mannosyl)2-beta-D-mannosyl-N-acetylglucosamine  (lysosome)
   Genes: (HEXB and HEXA) or HEXB or HEXA

Subsystem: N-Glycan Degradation